Nfix mouse PMID:25331604
GO-CAM causal activity model. Organism: Mus musculus.

Activities:
1. activity of Nfix [mutant phenotype: PMID 26923583]
   occurs in: brain subventricular zone [PMID 26923583]
   part of: neuroblast proliferation [PMID 26923583]

2. activity of Nfix [mutant phenotype: PMID 25331604]
   occurs in: brain subventricular zone [PMID 25331604]
   part of: neuroblast migration [PMID 25331604]

3. activity of Nfix [mutant phenotype: PMID 25331604]
   occurs in: interneuron [PMID 25331604]
   part of: homeostasis of number of cells within a tissue [PMID 25331604]

4. activity of Nfix [mutant phenotype: PMID 25331604]
   occurs in: main olfactory bulb [PMID 25331604]
   part of: homeostasis of number of cells within a tissue [PMID 25331604]

5. activity of Nfix [mutant phenotype: PMID 25331604]
   part of: olfactory bulb development [PMID 25331604]

6. activity of Nfix [mutant phenotype: PMID 25331604]
   part of: gliogenesis [PMID 25331604]

7. activity of Nfix [mutant phenotype: PMID 25331604]
   part of: transcription by RNA polymerase II [PMID 25331604]

8. activity of Nfix [direct assay: PMID 25331604]
   occurs in: main olfactory bulb [PMID 25331604]

Gene products: Nfix